Pathway figure: Interplay between the renin-angiotensin-aldosterone system (RAAS) and the bradykinin (BK) system and chymase
Paper: Kinins and chymase: the forgotten components of the renin-angiotensin system and their implications in COVID-19 disease. Zaid Abassi, et al. Am J Physiol Lung Cell Mol Physiol. 2021 Mar 1;320(3):L422-L429. PMC7938643, F1
Candidate Homo sapiens genes, from OCR of the figure and alias matching: PLG, ACE2, ACE
Candidate Mus musculus genes, from OCR of the figure and alias matching: Plg, Ang2, Ang5, Ang6, Ang3, Ang4, ti, Ace2, Ace

Caption: Interplay between the renin-angiotensin-aldosterone system (RAAS) and the bradykinin (BK) system and chymase. The classical RAAS consists of renin, which produces angiotensin (Ang) I from a circulating angiotensinogen. Ang I is then converted by angiotensin-converting enzyme (ACE) to Ang II, the main vasoconstrictor, sodium-retaining, proinflammatory, and profibrotic effector of RAAS. Recently, new components of RAAS, namely, ACE2, Ang-(1–7) and its Mas-receptor (MasR), were identified. ACE2 converts Ang I into Ang-(1–9), and in turn to Ang-(1–7) by ACE. Moreover, ACE2 can directly convert Ang II to Ang-(1–7). Additional pathway for Ang-(1–7) involves neural endopeptidase-neprilysin (NEP), which converts Ang I directly into Ang-(1–7). In contrast to Ang II, Ang-(1–7) exerts vasodilatory, antiproliferative, and antifibrotic activity, via MasR, thus counterbalancing the adverse effects of Ang II mediated by AT1R. The right side of the scheme describes bradykinin (BK) synthesis from kininogen, a process mediated by kallikreins. BK acts via BKB-2R, where it induces vasodilation, natriuresis, antithrombosis, pain, and chymase upregulation. BK is metabolized into inactive metabolites by kininase. In addition, [des-Arg9]-BK, a 9 aa peptide produced by the serine protease kallikrein from inactive circulating or tissue-bound preprotein kininogen or from BK by ACE, acts on target organs via BKB-1R, where it induces inflammation, coagulation, and pain. SARS-CoV-2 infection downregulates ACE2 and eventually generates Ang-(1–7) depletion, leading to unopposed vasoconstriction and inflammation. In addition, ACE2 downregulation by SARS-CoV-2 infection upregulates [des-Arg9]-BK, thus aggravating its inflammatory and coagulopathy actions. Furthermore, depletion of Ang-(1–7) characterizing patients with COVID-19 likely enhances BK degradation into inactive metabolites, but still associated with [des-Arg9]-BK levels due to ACE2 depletion, thus aggravating the deleterious effects mediated by BKB-1R. Chymase, expressed in different cell types, including mast cells, cardiac fibroblasts, and vascular endothelial cells, is a major non-ACE of tissue Ang II generation from Ang-(1–12) and Ang I, especially in the heart and blood vessels. Chymase also activates transforming growth factor-β (TGF-β) and matrix metalloproteinase (MMP-9) by converting their precursors into active forms, involved in tissue inflammation and fibrosis, leading to structural injury and organ remodeling as well as enhanced coagulation.
